# RANBP2
Organism: Homo sapiens
Identifier: P49792
Protein name: E3 SUMO-protein ligase RanBP2

Regulation collected from pathway and interaction resources:
1. PRKN (E3 ubiquitin-protein ligase parkin) inhibits RANBP2 [HPRD, IntAct, Lit-BM-17, SIGNOR, SPIKE; PMID 16332688, 20418918, 17145710]
2. CDK1 (Cyclin-dependent kinase 1) activates RANBP2 [HPRD, NetworKIN, PhosphoSite, SIGNOR, iPTMnet, phosphoELM; PMID 17570479, 26051540]
3. AADAT (Kynurenine/alpha-aminoadipate aminotransferase, mitochondrial) acts on RANBP2 [SPIKE; PMID 20068231]
4. ATM (Serine-protein kinase ATM) acts on RANBP2 [SPIKE; PMID 20068231]
5. PRKDC (DNA-dependent protein kinase catalytic subunit) acts on RANBP2 [SPIKE; PMID 20068231]
6. Signalling regulators without a cited paper, each acts on RANBP2: CHEK1 [PhosphoSite, iPTMnet]
7. Signalling regulators without a cited paper, each activates RANBP2: RCC1 [Wang]
8. AR (Androgen receptor) regulates transcription of RANBP2 [HTRIdb; PMID 20610535]
9. FOXP3 (Forkhead box protein P3) regulates transcription of RANBP2 [HTRIdb; PMID 20554955]
10. Phosphorylation at Thr1098 by CHEK1 [PhosphoSite]
11. Phosphorylation at Thr2153 by CDK1 [PhosphoSite, SIGNOR; PMID 26051540]
12. Phosphorylation at Ser2246 by CDK1 [PhosphoSite, SIGNOR; PMID 26051540]
13. Phosphorylation at Ser2251 by CDK1 [HPRD, PhosphoSite, SIGNOR, phosphoELM; PMID 26051540]
14. Phosphorylation at Ser2276 by CDK1 [KEA, PhosphoSite, SIGNOR; PMID 17570479, 26051540]
15. Phosphorylation at Ser2280 by CDK1 [PhosphoSite, SIGNOR; PMID 26051540]
16. Binding partners, no direction known: AKAP13 [SPIKE; PMID 20936779]; APC [BioGRID, Lit-BM-17, SPIKE; PMID 19654215, 20936779]; ARID4B [SPIKE; PMID 20936779]; FHOD1 [SPIKE; PMID 20936779]; IFT140 [SPIKE; PMID 20936779]; LRPAP1 [SPIKE; PMID 20936779]; NUP43 [HINT, Wang; PMID 35679397]; NUP62 [HINT, HPRD, Wang; PMID 11266456, 16730000]; NUP85 [HINT, Wang; PMID 35679397]; NUP98 [HINT, Wang; PMID 35679397]; RANBP1 [Cui2007, Wang]; RANBP2 [HINT, Lit-BM-17; PMID 16194093, 23353830, 26272610, 35679397, 35679405, 20936779]; SEH1L [HINT, Wang; PMID 26496610, 35679397]; SP100 [BioGRID, HINT; PMID 11792325, 15608651]; TAF1 [SPIKE; PMID 20936779]; UBE2I [ELM, HINT, HPRD, IntAct, Lit-BM-17, SPIKE, Wang; PMID 16194093, 20797634, 24782567, 25218447, 11709548, 11792325, 12192048, 15378033, 15608651, 15931224, 17353931, 19785004, 22194619, 22464730, 26496610, 33961781, 35271311, 20936779, 26261240, 16713569]

Intercellular roles and location: intracellular